Pathway: carbamoyl phosphate degradation
Organism: Staphylococcus aureus (strain Mu50 / ATCC 700699)

Class: Metabolic intermediate metabolism

Sub-pathway: CO(2) and NH(3) from carbamoyl phosphate
Step 1 of 1: Carbamate kinase 1, gene arcC1 (SAV1170), UniProt Q99UU0, EC 2.7.2.2
  hydrogencarbonate + NH4(+) + ATP = carbamoyl phosphate + ADP + H2O + H(+) [RHEA:10152]
  Location: Cytoplasm
Step 1 of 1: Carbamate kinase 2, gene arcC2 (SAV2632), UniProt P63555, EC 2.7.2.2
  hydrogencarbonate + NH4(+) + ATP = carbamoyl phosphate + ADP + H2O + H(+) [RHEA:10152]
  Location: Cytoplasm
